Organism: Campylobacter hominis (strain ATCC BAA-381 / DSM 21671 / CCUG 45161 / LMG 19568 / NCTC 13146 / CH001A)

Member: 7-cyano-7-deazaguanine synthase, gene queC (CHAB381_0744), UniProt A7I1D0, EC 6.3.4.20
  7-carboxy-7-carbaguanine + NH4(+) + 2 ATP => 7-cyano-7-carbaguanine + 2 AMP + 2 diphosphate + 2 H(+) [RHEA:27982]
  7-carboxy-7-carbaguanine + ATP + H(+) => 7-carboxyadenylyl-7-carbaguanine + diphosphate [RHEA:85175]
  7-carboxyadenylyl-7-carbaguanine + NH4(+) => 7-amido-7-carbaguanine + AMP + 2 H(+) [RHEA:85179]
  7-amido-7-carbaguanine + ATP => 7-iminomethyladenylyl-7-carbaguanine + diphosphate [RHEA:85183]
  7-iminomethyladenylyl-7-carbaguanine => 7-cyano-7-carbaguanine + AMP + H(+) [RHEA:85187]
  Cofactors: Zn(2+)
  Evidence for the pathway: by sequence model

Pathway: 7-cyano-7-deazaguanine biosynthesis (purine metabolism) in Campylobacter hominis (strain ATCC BAA-381 / DSM 21671 / CCUG 45161 / LMG 19568 / NCTC 13146 / CH001A).
